Reaction: quinidinone:NADPH oxidoreductase (epimerizing)
KEGG reaction R08562

## Equation
Quinidinone + NADPH + H+ <=> Quinine + NADP+

## Compounds
- NADPH (C00005, C21H30N7O17P3)
- NADP+ (C00006, C21H29N7O17P3)
- H+ (C00080, H)
- Quinine (C06526, C20H24N2O2)
- Quinidinone (C16728, C20H22N2O2)

## Substrate-product pairs
- NADPH / NADP+ (RC00001)
- Quinine / Quinidinone (RC02221)

## Comment
- Cinchoninone:NADPH oxidoreductase II also catalyses R08492, R08494 and R08561 (favoring R08562)
